Pathway figure: Exosomes mediate cell regeneration, repair, and fibrosis
Paper: Emerging roles of exosomes in the diagnosis and treatment of kidney diseases. Huanhuan Cao, et al. Front Pharmacol. 2025;16(NA). PMC12041035, F5
Automatic matches of the figure's words to Homo sapiens gene names (unchecked): SMAD3, SOCS1, HK2

Caption: Exosomes mediate cell regeneration, repair, and fibrosis. HG-treated GECs secrete more TGF-β1 mRNA-rich exosomes, which enhance the expression of α-smooth muscle actin (α-SMA), promote proliferation, and lead to excessive production of extracellular matrix proteins (ECMs) in GMCs via the TGF-β1/Smad3 signaling pathway, ultimately resulting in renal fibrosis (Wu et al., 2016). EVs derived from damaged podocytes can activate the ERK and p38 pathways in HK2 cells, thereby increasing fibronectin and collagen IV expression and promoting apoptosis (Jeon et al., 2020). Additionally, hypoxia-treated renal tubular epithelial cells (NRK-52E) release exosomes with increased miR-150-5p expression, thus targeting cytokine signaling 1 (SOCS1) to promote fibroblast activation and exacerbate renal fibrosis (Zhou et al., 2021)
